Glycan: (Gal)1 (LGlc)1 (LRha)1
KEGG glycan G09107

Properties
  Mass: 488.4
  Composition: (Gal)1 (LGlc)1 (LRha)1

Cross-references
  CCSD
  GlyTouCan: G55977LU
  JCGGDB: JCGG-STR014492
